Type: chemical
Organism: Homo sapiens

Targets:
- [this chemical] up-regulates the activity of GABA-A (a1-b1-g2) receptor (complex) by chemical activation. PMID 18790874
- [this chemical] up-regulates the activity of GABA-A (a2-b1-g2) receptor (complex) by chemical activation. PMID 18790874
- [this chemical] up-regulates the activity of GABA-A (a3-b1-g2) receptor (complex) by chemical activation. PMID 18790874
- [this chemical] up-regulates the activity of GABA-A (a5-b1-g2) receptor (complex) by chemical activation. PMID 18790874

Regulator: diazepam
Identifier: CHEBI:49575